Molecular mechanism of StbHLH47, StLike3, StDRO2, and its role in drought and salt stress tolerance
Molecular Mechanisms Underlying Defense Responses of Potato (Solanum tuberosum L.) to Environmental Stress and CRISPR/Cas-Mediated Engineering of Stress Tolerance. Maxim Sutula, et al. Plants (Basel). 2025 Jul;14(13). PMC12252150, F1

Molecular mechanism of StbHLH47, StLike3, StDRO2, and its role in drought and salt stress tolerance. In wild-type potato (left panel), StLike3 is proposed to contribute to sulfur metabolism and oxidative stress responses. StDRO2, a membrane-localized auxin transporter of the DRO1 family, facilitates polar auxin efflux in root tissues, maintaining optimal auxin gradients for gravitropic responses and lateral root emergence. Functional StDRO2 ensures balanced root architecture with moderate depth and branching. StbHLH47 acts as a negative regulator of drought tolerance by suppressing ABA signaling and lignin biosynthesis, leading to weaker cell wall reinforcement, impaired antioxidant defense, and increased susceptibility to membrane damage and chlorophyll loss. In addition, StbHLH47 represses iron uptake genes, resulting in suboptimal Fe(II) accumulation, which limits antioxidant capacity and exacerbates oxidative stress under drought conditions. In CRISPR/Cas9-edited plants (right panel), the overexpression of StLike3 can enhance defense metabolism, while knockout of StbHLH47 derepresses ABA-responsive and lignin biosynthetic pathways, improving cell wall integrity, antioxidant activity, and drought tolerance. Deregulation of iron homeostasis also leads to increased Fe(II) content, which supports chlorophyll stability, efficient photosynthesis, and enhanced ROS scavenging, thereby enhancing overall stress tolerance. Knockout of StDRO2 reduces auxin efflux, leading to intracellular IAA accumulation in root apices. This stimulates lateral root initiation and elongation via ARF-mediated transcriptional cascades, producing a deeper and more branched root system. These architectural changes significantly improve water uptake under drought and confer enhanced tolerance without compromising growth

Possible Homo sapiens genes, matched automatically to the figure's text: BRCA2, FANCD2, PSEN1, DECR1, PAM, LRIT1, SHCBP1, SCN1A, NACC1
